A compound

## Properties
  Formula: C12H22O11
  Exact mass: 342.1162
  Mol weight: 342.30

## Reactions
  this compound + Orthophosphate <=> D-Glucose + beta-D-Glucose 1-phosphate (R07264, EC 2.4.1.230)
  this compound + H2O <=> beta-D-Glucose + D-Glucose (R12983, EC 3.2.1.216)

Name of this compound: 2-alpha-D-Glucosyl-D-glucose
KEGG compound C15548
Also called: Kojibiose; alpha-D-Glucopyranosyl-(1->2)-D-glucopyranose

## Cross-references
  PubChem: 17396540
  ChEBI: 142460
  NIKKAJI: J1.112.881E
